aflatoxins B1 and G1 biosynthesis

4 reactions in ModelSEED biochemistry, ordered through shared intermediates.

1. S-adenosyl-L-methionine:sterigmatocystin 8-O-methyltransferase (rxn02231): S-Adenosyl-L-methionine + Sterigmatocystin <=> S-Adenosyl-homocysteine + H+ + O-Methylsterigmatocystin. EC 2.1.1.110
2. RXN-9497.c (rxn25625): 2 NADPH + 2 O2 + 2 H+ + O-Methylsterigmatocystin => H2O + 2 NADP + CO2 + Methanol + Aflatoxin B1. EC 1.14.13.175
3. RXN-9498.c (rxn25627): O-Methylsterigmatocystin => Aflatoxin G1
4. unnamed reaction (rxn45353): 2 O2 + O-Methylsterigmatocystin + 2 Reduced flavin <=> H2O + CO2 + 2 H+ + Methanol + Aflatoxin B1 + 2 Flavin. EC 1.14.14.117

Classes: Secondary Metabolite Biosynthesis

Contained in: superpathway of aflatoxin biosynthesis